Glycolysis in Pseudomonas putida (strain W619)

Class: Carbohydrate degradation

Sub-pathway: D-glyceraldehyde 3-phosphate and glycerone phosphate from D-glucose
Step 2 of 4: Glucose-6-phosphate isomerase, gene pgi (PputW619_0732), UniProt B1J2C0, EC 5.3.1.9
  alpha-D-glucose 6-phosphate = beta-D-fructose 6-phosphate [RHEA:11816]
  Location: Cytoplasm
  Evidence for the pathway: by sequence model

Sub-pathway: D-glyceraldehyde 3-phosphate from glycerone phosphate
Step 1 of 1: Triosephosphate isomerase, gene tpiA (PputW619_0717), UniProt B1J266, EC 5.3.1.1
  D-glyceraldehyde 3-phosphate = dihydroxyacetone phosphate [RHEA:18585]
  Location: Cytoplasm
  Evidence for the pathway: by sequence model

Sub-pathway: pyruvate from D-glyceraldehyde 3-phosphate
Step 2 of 5: Phosphoglycerate kinase, gene pgk (PputW619_0503), UniProt B1J302, EC 2.7.2.3
  (2R)-3-phosphoglycerate + ATP = (2R)-3-phospho-glyceroyl phosphate + ADP [RHEA:14801]
  Location: Cytoplasm
  Evidence for the pathway: by sequence model
Step 4 of 5: Enolase, gene eno (PputW619_4063), UniProt B1JB38, EC 4.2.1.11
  (2R)-2-phosphoglycerate = phosphoenolpyruvate + H2O [RHEA:10164]
  Cofactors: Mg(2+)
  Location: Cytoplasm. Secreted. Cell surface
  Function: Catalyzes the reversible conversion of 2-phosphoglycerate (2-PG) into phosphoenolpyruvate (PEP). It is essential for the degradation of carbohydrates via glycolysis.
  Evidence for the pathway: by sequence model
